Organism: Homo sapiens
Category: Drug Action

Compounds and other labels in the diagram:
Phenindamine

Pathway: Phenindamine Drug Metabolism Action Pathway (PW145483)